Relations of Homo sapiens LINC00111 in Comparative Toxicogenomics Database, through Pathway Commons

LINC00111 is affected by Aflatoxin B2 alpha [PMID 30157460]; benzo[a]pyrene [PMID 27901495]; benzo[e]pyrene [PMID 30157460]; methapyrilene [PMID 30157460]; valproic acid [PMID 29154799].